1,1-Dichloro-2,2-bis(4-hydroxyphenyl)ethylene
KEGG compound C14238
Also called: Dihydroxymethoxychlor olefin; 4,4'-(Dichloroethenylidene)bis[phenol]

[Properties]
* Formula: C14H10Cl2O2
* Exact mass: 280.0058
* Mol weight: 281.134

[Cross-references]
* CAS: 14868-03-2
* PubChem: 7847048
* ChEBI: 34030
* PDB-CCD: 0D1[PDBj]
* NIKKAJI: J227.221K
